Therapeutic approaches targeting IL23 and IL17 signaling
Role of the IL23/IL17 Pathway in Crohn’s Disease. Heike Schmitt, et al. Front Immunol. 2021;12:622934. PMC8042267, F4

Therapeutic approaches targeting IL23 and IL17 signaling. Ustekinumab and briakinumab specifically blocks the IL12/IL23 subunit p40 in CD patients whereas risankizumab, brazikumab, guselkumab and mirikizumab selectively block the unique subunit p19. Activated Th17 cells produce large amounts of IL17. Secukinumab directly binds to IL17A and thereby inhibits the interaction with the IL17 receptor (IL17R). Brodalumab directly binds to the IL17R causing an inhibition of IL17 ligand binding (A and F) to their receptor.

Possible Homo sapiens genes, matched automatically to the figure's text: IL17A, IL23R, IL12RB1, IL12RB2
